Automatic matches of the figure's words to Homo sapiens gene names (unchecked): RAC1, RNASE1, PIK3CA, PIK3CB, PIK3CD, PIK3CG, PIK3R3, PIK3R4, PIK3R5, PIK3R6, PIK3R1, PIK3R2, NFKB1, NOX1

Caption: (A) A scheme showing the association of epithelial polarity and ROS production. (B) Summary overview of the signaling pathway in non-polarized breast cancer cells that induces macrophage infiltration.
Paper: Mammary epithelial polarity and macrophage infiltration. Ren Xu. Macrophage (Houst). 2017;4:e1521. PMC5485912, F1
Pathway figure: A scheme showing the association of epithelial polarity and ROS production
